One subsystem of Larocque2014 - Metabolic reconstruction of Clostridium difficile pathogenic strain 630 (iMLTC806cdf) (BioModels MODEL1409240004), a genome-scale metabolic model of Clostridioides difficile 630: 15 reactions.

- H2O + sucrose-6-phosphate => beta-D-glucose-6-phosphate + beta-D-fructofuranose in the cytosol. beta-fructofuranosidase (EC 3.2.1.26), no gene assigned.
- H2O + maltose 6-phosphate <=> beta-D-glucose + beta-D-glucose-6-phosphate in the cytosol. maltose-6'-phosphate glucosidase (EC 3.2.1.122), no gene assigned.
- NADP+ + beta-D-glucose-6-phosphate => H+ + NADPH + 6-phospho-D-glucono-1,5-lactone in the cytosol. glucose-6-phosphate:NADP+ 1-oxidoreductase (EC 1.1.1.49), no gene assigned.
- H2O + cellobiose <=> 2 beta-D-glucose in the cytosol. cellobiose glucohydrolase (EC 3.2.1.21), no gene assigned.
- H2O + esculin <=> beta-D-glucose + esculetin in the cytosol. Esculin hydrolase (EC 2.4.1.-), no gene assigned.
- H2O + 2 H+ + diacetylchitobiose-6-phosphate => N-acetyl-D-glucosamine-6-phosphate + N-acetyl-beta-D-glucosamine in the cytosol. diacetylchitobiose-6-phosphate hydrolase, no gene assigned.
- H2O [cytosol] + ATP [cytosol] + raffinose [extracellular] => phosphate [cytosol] + ADP [cytosol] + raffinose [cytosol]. Raffinose transport (EC 3.6.3.18), no gene assigned.
- H2O + raffinose => sucrose + alpha-D-galactose in the cytosol. Raffinose galactohydrolase (EC 3.2.1.22), no gene assigned.
- H2O + sucrose => beta-D-glucose + D-fructose in the cytosol. alpha-glucosidase (EC 3.2.1.26), no gene assigned.
- H2O + cellobiose 6-phosphate => beta-D-glucose + beta-D-glucose-6-phosphate in the cytosol. 6-phospho-beta-glucosidase (EC 3.2.1.86), no gene assigned.
- H2O + trehalose 6-phosphate => beta-D-glucose + beta-D-glucose-6-phosphate in the cytosol. alpha,alpha-phosphotrehalase (EC 3.2.1.93), no gene assigned.
- phosphate + maltose => beta-D-glucose + beta-D-glucose 1-phosphate in the cytosol. maltose phosphorylase (EC 2.4.1.8), no gene assigned.
- beta-D-glucose 1-phosphate => beta-D-glucose-6-phosphate in the cytosol. beta-phosphoglucomutase (EC 5.4.2.6), no gene assigned.
- H2O + ADP-glucose => alpha-D-glucose 1-phosphate + AMP in the cytosol. ADP-glucose Glucose-1-phosphohydrolase (EC 3.6.1.21), no gene assigned.
- ATP + alpha-D-glucose 1-phosphate => diphosphate + ADP-glucose in the cytosol. ATP:alpha-D-glucose-1-phosphate adenylyltransferase (EC 2.7.7.27), no gene assigned.

Subsystem: Starch and sucrose metabolism